Possible Homo sapiens genes, matched automatically to the figure's text: OXCT1, LDHA, GOT2

Caption: Glutamine-driven mSLP as a major source of ATP synthesis in cancer cells and inhibition by the therapeutic IDH1(R132H) mutation. ATP synthesis through mSLP at the succinate-CoA ligase reaction (SUCL) in the glutaminolysis pathway (red) can compensate for inefficient ATP synthesis through OxPhos in tumor cells with mitochondrial abnormalities []. mSLP can also compensate for inefficient ATP synthesis through glycolysis in cancer cells that express the cytoplasmic PKM2 isoform, which produces less ATP than the PKM1 isoform []. These bioenergetic compensations will hold the ΔG’ATP hydrolysis at −56 kJ/mole, thus maintaining cancer cell viability in either the presence or the absence or oxygen. Oxygen consumption in cancer cells is used more for production of ROS, which are carcinogenic and mutagenic, than for ATP synthesis. Moreover, mSLP will maintain the forward operation of the adenine nucleotide translocase thus preventing depletion of cytosolic ATP reserves from the reverse operation of the F0-F1 ATP synthase [,]. Release of succinate to the cytoplasm can help stabilize Hif-1α, thus linking lactic acid fermentation through glycolysis to glutamine fermentation through glutaminolysis. Ketogenic metabolic therapy (KMT) will reduce availability of glucose to the glycolytic and the PPP pathways while diverting CoA from succinate to acetoacetate under the metabolism of ketone bodies (β-hydroxybutyrate and acetoacetate) thus indirectly reducing ATP synthesis through the SUCL reaction. The therapeutic IDH1 mutation will further reduce ATP synthesis through mSLP by increasing synthesis of 2-hydroxyglutarate (2HG) from α-ketoglutarate and thus reduce the succinyl CoA substrate for the SUCL reaction [,]. Besides its potential effect in reducing glutaminolysis, 2-hydroxyglutarate can also target multiple HIF1α-responsive genes and enzymes in the glycolysis pathway thus limiting synthesis of metabolites and one-carbon metabolism needed for rapid tumor growth [,,,]. The down regulation of Hif1-α-regulated lactate dehydrogenase A (LDHA), through the action of both KMT and the IDH1 mutation, would reduce extracellular lactate levels thus reducing microenvironment inflammation and tumor cell invasion. The simultaneous restriction of glucose and glutamine, while elevating circulating ketone bodies, will stress the majority of signaling pathways necessary for maintaining tumor cell viability [,]. See text for additional details. KMT = ketogenic metabolic therapy; 2HG = 2-hydroxyglutarate; BDH = β-hydroxybutyrate dehydrogenase; FAD = flavin adenine dinucleotide; GLSc = glutaminase, cytosolic; GLSm = glutaminase, mitochondrial; GLUD = glutamate dehydrogenase; GOT2 = aspartate aminotransferase; KGDHC = α-ketoglutarate dehydrogenase complex; LDH: lactate dehydrogenase; NME = nucleoside diphosphate kinase; OXCT1 = succinyl-CoA:3-ketoacid coenzyme A transferase 1; PC = pyruvate carboxylase; PDH = pyruvate dehydrogenase; PEP = phosphoenolpyruvate; PKM2 = pyruvate kinase M2; SDH: succinate dehydrogenase; SUCL = succinate-CoA ligase. Reprinted with modifications from [,].
Paper: Can the Mitochondrial Metabolic Theory Explain Better the Origin and Management of Cancer than Can the Somatic Mutation Theory?. Thomas N. Seyfried, et al. Metabolites. 2021 Sep;11(9):572. PMC8467939, F4
Pathway figure: Can the Mitochondrial Metabolic Theory Explain Better the Origin and Management of Cancer than Can the Somatic Mutation Theory?
